Pathway: thiamine diphosphate biosynthesis
Organism: Mycobacterium sp. (strain JLS)

Class: Cofactor biosynthesis

Sub-pathway: thiamine phosphate from 4-amino-2-methyl-5-diphosphomethylpyrimidine and 4-methyl-5-(2-phosphoethyl)-thiazole
Step 1 of 1: Thiamine-phosphate synthase, gene thiE (Mjls_0534), UniProt A3PTW9, EC 2.5.1.3
  2-[(2R,5Z)-2-carboxy-4-methylthiazol-5(2H)-ylidene]ethyl phosphate + 4-amino-2-methyl-5-(diphosphooxymethyl)pyrimidine + 2 H(+) = thiamine phosphate + CO2 + diphosphate [RHEA:47844]
  2-(2-carboxy-4-methylthiazol-5-yl)ethyl phosphate + 4-amino-2-methyl-5-(diphosphooxymethyl)pyrimidine + 2 H(+) = thiamine phosphate + CO2 + diphosphate [RHEA:47848]
  4-methyl-5-(2-phosphooxyethyl)-thiazole + 4-amino-2-methyl-5-(diphosphooxymethyl)pyrimidine + H(+) = thiamine phosphate + diphosphate [RHEA:22328]
  Cofactors: Mg(2+)
  Evidence for the pathway: by sequence model
